panx1b (ZFIN:ZDB-GENE-070705-192)
Organism: Danio rerio
Type: Gene Ontology causal activity model

Annotated activities:
- panx1b has channel activity [direct assay: PMID 24194896]
- panx1b has voltage-gated channel activity [direct assay: PMID 24194896]
- panx1b has wide pore channel activity [direct assay: PMID 22922822]
Other statements:
- panx1b (located in cytoplasmic vesicle) [direct assay: PMID 22922822]
- panx1b (located in perinuclear region of cytoplasm) [direct assay: PMID 24194896]
- panx1b (located in plasma membrane) [direct assay: PMID 22922822]